Type: protein
Organism: Homo sapiens

Targets:
- [this protein] down-regulates Telomere_maintenance (phenotype) (indirect). PMID 16600870
- [this protein] is a component of NRZ complex (complex). PMID 25364732

Regulator: RINT1
Identifier: Q6NUQ1
Protein name: RAD50-interacting protein 1